MIBiG BGC0002127: flaviolin, 1,3,6,8-tetrahydroxynaphthalene

Organism: Streptomyces coelicolor A3(2) (NCBI taxon 100226)
Biosynthetic class: PKS
Locus: AL645882.2, positions 1277478-1280491. Evidence linking the locus to the compound: Heterologous expression
Annotation: completeness unknown, quality questionable.

Compounds
- flaviolin: SMILES O=C1C=C(O)C2=C(C=C(O)C=C2O)C1=O; database ids npatlas:NPA032742
- 1,3,6,8-tetrahydroxynaphthalene

Genes, in cluster order
- SCO1206 (CAC01488.1): putative polyketide synthase. predicted role: biosynthetic; domains Chal_sti_synt_N, Chal_sti_synt_C
- SCO1207 (CAC01489.1): putative cytochrome P450. predicted role: biosynthetic, additional; domains p450
- SCO1208 (CAC01490.1): hypothetical protein

References: PMID 12905073